30S ribosomal protein S18 (rpsR, PA4934)

Organism: Pseudomonas aeruginosa PAO1
Location: Cytoplasmic
General function: translation
Specific function: RNA binding, structural constituent of ribosome